smpd5 (ZFIN:ZDB-GENE-061110-22)
Organism: Danio rerio
Type: Gene Ontology causal activity model

Annotated activities:
- smpd5 acts causally upstream of or within glycosphingolipid metabolic process [PMID 19429680]
- smpd5 has sphingomyelin phosphodiesterase activity [PMID 19429680]
Other statements:
- smpd5 (located in mitochondrial intermembrane space) [PMID 19429680]
- smpd5 (located in not mitochondrial matrix) [PMID 19429680]
- smpd5 (located in not mitochondrial outer membrane) [PMID 19429680]